# RHOQ
Type: protein
Organism: Homo sapiens
Identifier: P17081
Protein name: Rho-related GTP-binding protein RhoQ

Curated causal relations that act on it:
- INS (Insulin) up-regulates RHOQ (indirect).
  Evidence (PMID 12687004; Homo sapiens): Exo70 translocates to the plasma membrane in response to insulin through the activation of tc10, where it assembles a multiprotein complex that includes sec6 and sec8
- GDNF (Glial cell line-derived neurotrophic factor) increases the expression of RHOQ by transcriptional regulation (indirect).
  Evidence (PMID 15212950; Rattus norvegicus, neural stem cell): We characterize the network of 43 genes induced by GDNF overproduction of neuronal progenitor cells (ST14A), which mainly regulate migration and differentiation of neuronal progenitor cells.Laminin, Mpl3, Alcam, Bin1, Id1, Id2, Id3, neuregulin1, the ephrinB2-receptor, neuritin, focal adhesion kinase (FAK), Tc10, Pdpk1, clusterin, GTP-cyclooxygenase1, and follistatin are genes up-regulated by GDNF overexpression.